Folate Metabolism in Thermotoga maritima MSB8
Subsystem of OptFlux repository model iTZ479, a genome-scale metabolic model of Thermotoga maritima MSB8. It holds 21 reactions and 14 genes.

1. 4-amino-4-deoxychorismate synthase (ADCS), EC 2.6.1.85
   chorismate + L-Glutamine => 4-amino-4-deoxychorismate + L-Glutamate  (cytoplasm)

2. 4-aminobenzoate synthase (ADCL), EC 4.1.3.38
   4-amino-4-deoxychorismate => 4-Aminobenzoate + H+ + Pyruvate  (cytoplasm)

3. dihydropteroate synthase (FOLD3), EC 2.5.1.15
   2-Amino-4-hydroxy-6-hydroxymethyl-7,8-dihydropteridine diphosphate + 4-Aminobenzoate => Dihydropteroate + Diphosphate  (cytoplasm)
   Genes: TM_0040

4. dihydrofolate synthase (DHFS), EC 6.3.2.12, 6.3.2.17
   ATP + Dihydropteroate + L-Glutamate => ADP + 7,8-Dihydrofolate + H+ + Phosphate  (cytoplasm)
   Genes: TM_0166

5. dihydrofolate reductase (DHFR), EC 1.5.1.3
   7,8-Dihydrofolate + H+ + NADPH <=> NADP+ + 5,6,7,8-Tetrahydrofolate  (cytoplasm)
   Genes: TM_1641

6. folylpolyglutamate synthetase TM (FPGS_tm), EC 6.3.2.17
   4 ATP + 4 L-Glutamate + 5,6,7,8-Tetrahydrofolate <=> 4 ADP + 4 H+ + 4 Phosphate + Tetrahydrofolyl-[Glu](2)  (cytoplasm)
   Genes: TM_0166

7. formate-tetrahydrofolate ligase (FTHFL)
   ATP + Formate + 5,6,7,8-Tetrahydrofolate <=> 10-Formyltetrahydrofolate + ADP + Phosphate  (cytoplasm)
   Genes: TM_1766

8. methenyltetrahydrofolate cyclohydrolase (MTHFC), EC 1.5.1.15, 3.5.4.9
   H2O + 5,10-Methenyltetrahydrofolate <=> 10-Formyltetrahydrofolate + H+  (cytoplasm)
   Genes: TM_1767

9. formimidoyltransferase cyclodeaminase (GLUFORT)
   5-Formiminotetrahydrofolate + L-Glutamate <=> N-Formimidoyl-L-glutamate + H+ + 5,6,7,8-Tetrahydrofolate  (cytoplasm)
   Genes: TM_0843

10. 5-Formyltetrahydrofolate (GLUFT), EC 2.1.2.5
   5-Formyltetrahydrofolate + L-Glutamate + H+ => N-Formyl-L-glutamate + 5,6,7,8-Tetrahydrofolate  (cytoplasm)
   Genes: TM_0843

11. formimidoyltransferase cyclodeaminase reversible (FTCD_r), EC 4.3.1.4
   5-Formiminotetrahydrofolate + 2 H+ <=> 5,10-Methenyltetrahydrofolate + Ammonium  (cytoplasm)
   Genes: TM_1560

12. methylenetetrahydrofolate dehydrogenase (NADP) (MTHFD), EC 1.5.1.5
   5,10-Methylenetetrahydrofolate + NADP+ <=> 5,10-Methenyltetrahydrofolate + NADPH  (cytoplasm)
   Genes: TM_1767

13. glycine cleavage system, cytosol (GLYCL_2), EC 1.4.4.2, 1.8.1.4, 2.1.2.10
   CO2 + 5,10-Methylenetetrahydrofolate + NADH + Ammonium => Glycine + NAD+ + 5,6,7,8-Tetrahydrofolate  (cytoplasm)
   Genes: TM_0211

14. GTP cyclohydrolase I (GTPCI), EC 3.5.4.16
   GTP + H2O => 2-Amino-4-hydroxy-6-(erythro-1,2,3-trihydroxypropyl)dihydropteridine triphosphate + Formate + H+  (cytoplasm)
   Genes: TM_0039

15. alkaline phosphatase (Dihydroneopterin) (AKP1), EC 3.1.3.1
   2-Amino-4-hydroxy-6-(erythro-1,2,3-trihydroxypropyl)dihydropteridine triphosphate + 3 H2O => Dihydroneopterin + 2 H+ + 3 Phosphate  (cytoplasm)
   Genes: TM_0156

16. dihydroneopterin aldolase (DHNPA)
   Dihydroneopterin => 2-Amino-4-hydroxy-6-hydroxymethyl-7,8-dihydropteridine + Glycolaldehyde + H+  (cytoplasm)

17. 2-amino-4-hydroxy-6-hydroxymethyldihydropteridine diphosphokinase (HPPK)
   2-Amino-4-hydroxy-6-hydroxymethyl-7,8-dihydropteridine + ATP => 2-Amino-4-hydroxy-6-hydroxymethyl-7,8-dihydropteridine diphosphate + AMP + H+  (cytoplasm)
   Genes: TM_0041

18. Dihydroneopterin triphosphate pyrophosphatase (DNTPPA), EC 3.6.1.67
   2-Amino-4-hydroxy-6-(erythro-1,2,3-trihydroxypropyl)dihydropteridine triphosphate + H2O => Dihydroneopterin monophosphate + H+ + Diphosphate  (cytoplasm)
   Genes: TM_0317

19. Dihydroneopterin monophosphate dephosphorylase (DNMPPA), EC 3.6.1, 3.6.1.-
   Dihydroneopterin monophosphate + H2O => Dihydroneopterin + Phosphate  (cytoplasm)
   Genes: TM_0317

20. 6-pyruvoyltetrahydropterin synthase (PTHPS), EC 4.2.3.12
   2-Amino-4-hydroxy-6-(erythro-1,2,3-trihydroxypropyl)dihydropteridine triphosphate => 6-Pyruvoyl-5,6,7,8-tetrahydropterin + Inorganic triphosphate  (cytoplasm)
   Genes: TM_0038

21. 5,10-methylenetetrahydrofolate reductase (NADH) reversible (MTHFR2_r), EC 1.5.1.20
   2 H+ + 5,10-Methylenetetrahydrofolate + NADH <=> 5-Methyltetrahydrofolate + NAD+  (cytoplasm)
   Genes: TM_0270